EC 4.6.1.1: adenylate cyclase (BRENDA) (part 12 of 25)
Reaction: ATP = 3',5'-cyclic AMP + diphosphate

Inhibitors (-) (continued):
- SQ 22536 (i.e. 9-(tetrahydro-29-furyl)adenine, massive inhibition of cAMP formation with a combination of enzyme inhibitors 9-(tetrahydro-29-furyl)adenine and 2',5'-dideoxyadenosine; i.e. 9-(tetrahydro-29-furyl)adenine, massive inhibition of cAMP formation with a combination of enzyme inhibitors 9-(tetrahydro-29-furyl)adenine and 2',5'-dideoxyadenosine); Homo sapiens [Tovey 2008]
- SQ22536; Rattus norvegicus [Liou 2009]
- SQ22536 (a adenylate cyclase P-site inhibitor); Mus musculus [Gao 2008a]
- SQ22536 (decreases cAMP production despite the presence of UTP); Homo sapiens [Nlend 2007]
- SQ22536 (selective non-competitive inhibitor of adenylyl cyclase); Rattus norvegicus [Tupal 2010]
- SQ22536 (the adenyly cyclase inhibitor increases senescent human diploid fibroblast proliferation by inhibition of adenosine monophosphate-activated protein kinase via reduction of AMPKalpha phosphorylation at Thr172 by inhibiting the LKB signaling, molecular mechanism, overview); Homo sapiens [Rhim 2008]
- sufentanil (a mu-opioid receptor agonist, inhibits the forskolin-activated enzyme, the combined treatment with sufentanil and nimodipine, an L-type Ca2+ channel blocker, increases mu-opioid-mediated inhibition of adenylyl cyclase and switched it to a predominantly PTX-resistant response, overview); Rattus norvegicus [Mostany 2008]
- thrombin (thrombin transiently inhibits adenylyl cyclase 6); Homo sapiens [Werthmann 2009]
- Tributyltin chloride; Ruditapes philippinarum [Valbonesi 2004]
- Trifluoperazine; Bos taurus, Bordetella pertussis [Asbury 1978, Masure 1988]
- Triphosphate; Mycobacterium tuberculosis [Guo 2009]
- tyrphostin A25 (IC50 0.119mM, IC50 forskolin-stimulated adenylyl cyclase 1 mM, 37°C, pH 7.5); Homo sapiens [Jaleel 2004]
- tyrphostin A25 (IC50 of about 36 microM); Mycobacterium avium [Shenoy 2005]
- U50488H (kappa opioid receptor agonist); Mus musculus [Kim 2006]
- U69593 (kappa opioid receptor agonist); Mus musculus [Kim 2006]
- uridine 5'-(beta,gamma-imido)triphosphate; Mus musculus [Gille 2005]
- uridine 5'-(gamma-thio)triphosphate; Mus musculus [Gille 2005]
- UTP; Nocardia erythropolis, Mus musculus, Bordetella pertussis [Ide 1971, Gille 2005, Goettle 2007]
- UTPgammaS; Bordetella pertussis [Goettle 2007]
- vitamin D (decreases parathyroid-induced stimulation of AC6 and induces a phosphorylation of AC6 in a PKC-dependent manner); Rattus norvegicus [Beazely 2006]
- WIN55212-2; Rattus norvegicus [Mato 2010]
- xanthosine 5'-(beta,gamma-imido)triphosphate; Mus musculus [Gille 2005]
- xanthosine 5'-(gamma-thio)triphosphate; Mus musculus [Gille 2005]
- XTP; Mus musculus [Gille 2005]
- Yotiao (the A-kinase anchoring protein Yotiao or AKAP9 binds and regulates adenylyl cyclase in brain, it inhibits AC2 and AC3, but has no effect on AC1 or AC9, the N-terminus of isozyme AC2, AC2-NT, acts as a competitive inhibitor of Yotiao-AC2 interactions, recombinantly expressed Yotiao from HEK293 cells); Rattus norvegicus [Piggott 2008]
- Zn2+; Escherichia coli [Tao 1974]
- Zn2+ (0.007 mM, 50% inhibition); Trypanosoma cruzi [D'Angelo 2002]

Ki:
- inhibition of forskolin-stimulated adenylyl cyclase by mu-opioid recptor agonists in cells expressing different forms of G proteins, overview; Homo sapiens [Clark 2008]
- 0.000001 mM for 9-[2-(phosphonomethoxy)ethyl]adenine diphosphate (in the presence of Mn2+); Bordetella pertussis [Goettle 2007]
- 0.0000012 mM for 2',3'-O-(N-methylanthraniloyl)-ITP (isoform AC5, in 75 mM Tris/HCl, pH 7.4, at 37°C); Homo sapiens [Pinto 2011]
- 0.0000028 mM for 2',3'-O-(N-methylanthraniloyl)-ITP (isoform AC1, in 75 mM Tris/HCl, pH 7.4, at 37°C); Homo sapiens [Pinto 2011]
- 0.0000037 mM for 2',3'-O-(2,4,6-trinitrophenyl)-ATP (isoform ACV, in 10 mM MnCl2, 100 mM KCl, 25 mM HEPES/NaOH, pH 7.4, at 30°C); Homo sapiens [Suryanarayana 2009]
- 0.000006 mM for 2'(3')-O-(N-methylanthraniloyl)-ITP (cortical adenylyl cyclase, in the presence of 7 mM Mn2+, at 30°C, pH not specified in the publication); Oryctolagus cuniculus [Erdorf 2011]
- 0.0000071 mM for 2',3'-O-(2,4,6-trinitrophenyl)-UTP (isoform ACI, in 10 mM MnCl2, 100 mM KCl, 25 mM HEPES/NaOH, pH 7.4, at 30°C); Homo sapiens [Suryanarayana 2009]
- 0.000009 mM for 2'(3')-O-(N-methylanthraniloyl)-ITP (medulla adenylyl cyclase, in the presence of 7 mM Mn2+, at 30°C, pH not specified in the publication); Oryctolagus cuniculus [Erdorf 2011]
- 0.000009 mM for 2',3'-O-(2,4,6-trinitrophenyl)-ATP (isoform ACI, in 10 mM MnCl2, 100 mM KCl, 25 mM HEPES/NaOH, pH 7.4, at 30°C); Homo sapiens [Suryanarayana 2009]
- 0.00001 mM for 2'(3')-O-(N-methylanthraniloyl)-ITPgammaS (cortical adenylyl cyclase, in the presence of 7 mM Mn2+, at 30°C, pH not specified in the publication); Oryctolagus cuniculus [Erdorf 2011]
- 0.000011 mM for 2'(3')-O-(N-methylanthraniloyl)-ATP (VC1-IIC2 in the presence of 0.1 mM forskolin and GTPgammaS-activated Galphas); Rattus norvegicus, Canis lupus familiaris [Mou 2006]
- 0.0000126 mM for 2',3'-O-bis(5-bromoanthraniloyl)-ATP (in 75 mM HEPES/NaOH, pH 7.4, at 25°C); Bordetella pertussis [Geduhn 2011]
- 0.000013 mM for 2'(3')-O-(N-methylanthraniloyl)-GTP (cortical adenylyl cyclase, in the presence of 7 mM Mn2+, at 30°C, pH not specified in the publication); Oryctolagus cuniculus [Erdorf 2011]
- 0.000014 mM for 2'(3')-O-(N-methylanthraniloyl)-GTP (VC1-IIC2 in the presence of 0.1 mM forskolin and GTPgammaS-activated Galphas); Rattus norvegicus, Canis lupus familiaris [Mou 2006]
- 0.000014 mM for 2'(3')-O-(N-methylanthraniloyl)-ITPgammaS (medulla adenylyl cyclase, in the presence of 7 mM Mn2+, at 30°C, pH not specified in the publication); Oryctolagus cuniculus [Erdorf 2011]
- 0.000014 mM for 2',3'-O-(N-methylanthraniloyl)-ITP (isoform AC2, in 75 mM Tris/HCl, pH 7.4, at 37°C); Homo sapiens [Pinto 2011]
- 0.000015 mM for 2',3'-O-(2,4,6-trinitrophenyl)-UTP (isoform ACV, in 10 mM MnCl2, 100 mM KCl, 25 mM HEPES/NaOH, pH 7.4, at 30°C); Homo sapiens [Suryanarayana 2009]
- 0.000015 mM for 2',3'-O-bis(5-chloroanthraniloyl)-ITP (in 75 mM HEPES/NaOH, pH 7.4, at 25°C); Bordetella pertussis [Geduhn 2011]
- 0.000016 mM for 2',3'-O-bis(5-chloroanthraniloyl)-ATP (in 75 mM HEPES/NaOH, pH 7.4, at 25°C); Bordetella pertussis [Geduhn 2011]
- 0.00002 mM for 2',3'-O-bis(5-bromoanthraniloyl)-ITP (in 75 mM HEPES/NaOH, pH 7.4, at 25°C); Bordetella pertussis [Geduhn 2011]
- 0.000022 mM for 2'(3')-O-(N-methylanthraniloyl)-UTP (cortical adenylyl cyclase, in the presence of 7 mM Mn2+, at 30°C, pH not specified in the publication); Oryctolagus cuniculus [Erdorf 2011]
- 0.000023 mM for 2',3'-O-(2,4,6-trinitrophenyl)-GTP (isoform ACI, in 10 mM MnCl2, 100 mM KCl, 25 mM HEPES/NaOH, pH 7.4, at 30°C); Homo sapiens [Suryanarayana 2009]
- 0.000024 mM for 2',3'-O-(2,4,6-trinitrophenyl)-CTP (isoform ACI, in 10 mM MnCl2, 100 mM KCl, 25 mM HEPES/NaOH, pH 7.4, at 30°C); Homo sapiens [Suryanarayana 2009]
- 0.000024 mM for 2',3'-O-(2,4,6-trinitrophenyl)-UTP (isoform ACII, in 10 mM MnCl2, 100 mM KCl, 25 mM HEPES/NaOH, pH 7.4, at 30°C); Homo sapiens [Suryanarayana 2009]
- 0.000025 mM for 9-[2-(phosphonomethoxy)ethyl]adenine diphosphate (in the presence of Mg2+); Bordetella pertussis [Goettle 2007]
- 0.000027 mM for 2'(3')-O-(N-methylanthraniloyl)-GTPgammaS (cortical adenylyl cyclase, in the presence of 7 mM Mn2+, at 30°C, pH not specified in the publication); Oryctolagus cuniculus [Erdorf 2011]
- 0.000027 mM for 2',3'-O-(2,4,6-trinitrophenyl)-GTP (isoform ACV, in 10 mM MnCl2, 100 mM KCl, 25 mM HEPES/NaOH, pH 7.4, at 30°C); Homo sapiens [Suryanarayana 2009]
- 0.000029 mM for 2'(3')-O-(N-methylanthraniloyl)-ITP (medulla adenylyl cyclase, in the presence of 7 mM Mg2+, at 30°C, pH not specified in the publication); Oryctolagus cuniculus [Erdorf 2011]
- 0.00003 mM for 2'(3')-O-(N-methylanthraniloyl)-ITP (cortical adenylyl cyclase, in the presence of 7 mM Mg2+, at 30°C, pH not specified in the publication); Oryctolagus cuniculus [Erdorf 2011]
- 0.000031 mM for 2'(3')-O-(N-methylanthraniloyl)-UTP (medulla adenylyl cyclase, in the presence of 7 mM Mn2+, at 30°C, pH not specified in the publication); Oryctolagus cuniculus [Erdorf 2011]
- 0.000031 mM for 2',3'-O-(2,4,6-trinitrophenyl)-CTP (isoform ACV, in 10 mM MnCl2, 100 mM KCl, 25 mM HEPES/NaOH, pH 7.4, at 30°C); Homo sapiens [Suryanarayana 2009]
- 0.000031 mM for 2',3'-O-(N-methylanthraniloyl)-IDP (isoform AC5, in 75 mM Tris/HCl, pH 7.4, at 37°C); Homo sapiens [Pinto 2011]
- 0.000032 mM for 2'(3')-O-(N-methylanthraniloyl)-GTP (medulla adenylyl cyclase, in the presence of 7 mM Mn2+, at 30°C, pH not specified in the publication); Oryctolagus cuniculus [Erdorf 2011]
- 0.000032 mM for 2',3'-O-(N-methylanthraniloyl)-ITPgammaS (isoform AC5, in 75 mM Tris/HCl, pH 7.4, at 37°C); Homo sapiens [Pinto 2011]
- 0.000032 mM for 2',3'-O-(N-methylanthraniloyl)-UTP (isoform AC5, in 75 mM Tris/HCl, pH 7.4, at 37°C); Homo sapiens [Pinto 2011]
- 0.000034 mM for 2',3'-O-(N-methylanthraniloyl)-GTPgammaS (isoform AC5, in 75 mM Tris/HCl, pH 7.4, at 37°C); Homo sapiens [Pinto 2011]
- 0.000039 mM for 2',3'-O-(N-methylanthraniloyl)-IDP (isoform AC1, in 75 mM Tris/HCl, pH 7.4, at 37°C); Homo sapiens [Pinto 2011]
- 0.00004 mM for 2',3'-O-(N-methylanthraniloyl)-ITPgammaS (isoform AC1, in 75 mM Tris/HCl, pH 7.4, at 37°C); Homo sapiens [Pinto 2011]
- 0.000042 mM for 2'(3')-O-(N-methylanthraniloyl)-GTPgammaS (medulla adenylyl cyclase, in the presence of 7 mM Mn2+, at 30°C, pH not specified in the publication); Oryctolagus cuniculus [Erdorf 2011]
- 0.000046 mM for 2',3'-O-(N-methylanthraniloyl)-UTP (isoform AC1, in 75 mM Tris/HCl, pH 7.4, at 37°C); Homo sapiens [Pinto 2011]
- 0.000047 mM for 2'(3')-O-(N-methylanthraniloyl)-ITPgammaS (cortical adenylyl cyclase, in the presence of 7 mM Mg2+, at 30°C, pH not specified in the publication); Oryctolagus cuniculus [Erdorf 2011]
- 0.00005 mM for 2'(3')-O-(N-methylanthraniloyl)-ITPgammaS (medulla adenylyl cyclase, in the presence of 7 mM Mg2+, at 30°C, pH not specified in the publication); Oryctolagus cuniculus [Erdorf 2011]
- 0.000051 mM for 2'(3')-O-(N-methylanthraniloyl)-CTP (cortical adenylyl cyclase, in the presence of 7 mM Mn2+, at 30°C, pH not specified in the publication); Oryctolagus cuniculus [Erdorf 2011]
- 0.000053 mM for 2',3'-O-(N-methylanthraniloyl)-GTP (isoform AC5, in 75 mM Tris/HCl, pH 7.4, at 37°C); Homo sapiens [Pinto 2011]
- 0.00006 mM for 2'(3')-O-(N-methylanthraniloyl)-ATPgammaS (cortical adenylyl cyclase, in the presence of 7 mM Mn2+, at 30°C, pH not specified in the publication); Oryctolagus cuniculus [Erdorf 2011]
- 0.000061 mM for 2'(3')-O-(N-methylanthraniloyl)-ATP (cortical adenylyl cyclase, in the presence of 7 mM Mn2+, at 30°C, pH not specified in the publication); Oryctolagus cuniculus [Erdorf 2011]
- 0.000063 mM for 2',3'-O-(N-methylanthraniloyl)-GTPgammaS (isoform AC1, in 75 mM Tris/HCl, pH 7.4, at 37°C); Homo sapiens [Pinto 2011]
- 0.000065 mM for 3'-deoxy-2'-O-[2-(methylamino)benzoyl]adenosine 5'-triphosphate (isoform AC5, in 75 mM Tris/HCl, pH 7.4, at 37°C); Homo sapiens [Pinto 2011]
- 0.000072 mM for 2'(3')-O-(N-methylanthraniloyl)-CTP (medulla adenylyl cyclase, in the presence of 7 mM Mn2+, at 30°C, pH not specified in the publication); Oryctolagus cuniculus [Erdorf 2011]
- 0.000075 mM for 2'(3')-O-(N-methylanthraniloyl)-ATPgammaS (medulla adenylyl cyclase, in the presence of 7 mM Mn2+, at 30°C, pH not specified in the publication); Oryctolagus cuniculus [Erdorf 2011]
- 0.000081 mM for 2',3'-O-(2,4,6-trinitrophenyl)-ATP (VC1-IIC2 in the presence of 0.1 mM forskolin and GTPgammaS-activated Galphas); Rattus norvegicus, Canis lupus familiaris [Mou 2006]
- 0.000083 mM for 2',3'-O-(2,4,6-trinitrophenyl)-GTP (VC1-IIC2 in the presence of 0.1 mM forskolin and GTPgammaS-activated Galphas); Rattus norvegicus, Canis lupus familiaris [Mou 2006]
- 0.000086 mM for 2',3'-O-(N-methylanthraniloyl)-IDP (isoform AC2, in 75 mM Tris/HCl, pH 7.4, at 37°C); Homo sapiens [Pinto 2011]
- 0.00009 mM for 2',3'-O-(N-methylanthraniloyl)-GTP (isoform AC1, in 75 mM Tris/HCl, pH 7.4, at 37°C); Homo sapiens [Pinto 2011]
- 0.000091 mM for 2',3'-O-bis(5-bromoanthraniloyl)-ADP (in 75 mM HEPES/NaOH, pH 7.4, at 25°C); Bordetella pertussis [Geduhn 2011]
- 0.000092 mM for 2',3'-O-(2,4,6-trinitrophenyl)-UTP (VC1-IIC2 in the presence of 0.1 mM forskolin); Rattus norvegicus, Canis lupus familiaris [Mou 2006]
- 0.000092 mM for 2',3'-O-(2,4,6-trinitrophenyl)-UTP (VC1-IIC2 in the presence of 0.1 mM forskolin and GTPgammaS-activated Galphas); Rattus norvegicus, Canis lupus familiaris [Mou 2006]
- 0.000099 mM for 2',3'-O-(2,4,6-trinitrophenyl)-ATP (isoform ACII, in 10 mM MnCl2, 100 mM KCl, 25 mM HEPES/NaOH, pH 7.4, at 30°C); Homo sapiens [Suryanarayana 2009]
- 0.0001 mM for 2',3'-O-(2,4,6-trinitrophenyl)-ATP (VC1-IIC2 in the presence of 0.1 mM forskolin); Rattus norvegicus, Canis lupus familiaris [Mou 2006]
- 0.0001 mM for 2',3'-O-(N-methylanthraniloyl)-ATP (isoform AC5, in 75 mM Tris/HCl, pH 7.4, at 37°C); Homo sapiens [Pinto 2011]
- 0.00011 mM for 2'(3')-O-(N-methylanthraniloyl)-ATP (VC1-IIC2 in the presence of 0.1 mM forskolin); Rattus norvegicus, Canis lupus familiaris [Mou 2006]
- 0.00011 mM for 2',3'-O-(2,4,6-trinitrophenyl)-CTP (VC1-IIC2 in the presence of 0.1 mM forskolin); Rattus norvegicus, Canis lupus familiaris [Mou 2006]
- 0.00011 mM for 2',3'-O-(2,4,6-trinitrophenyl)-CTP (isoform ACII, in 10 mM MnCl2, 100 mM KCl, 25 mM HEPES/NaOH, pH 7.4, at 30°C); Homo sapiens [Suryanarayana 2009]
- 0.00012 mM for 2',3'-O-(N-anthraniloyl)-ATP (isoform AC5, in 75 mM Tris/HCl, pH 7.4, at 37°C); Homo sapiens [Pinto 2011]
- 0.00012 mM for 2',3'-O-(N-methylanthraniloyl)-ITPgammaS (isoform AC2, in 75 mM Tris/HCl, pH 7.4, at 37°C); Homo sapiens [Pinto 2011]
- 0.000125 mM for 2'(3')-O-(N-methylanthraniloyl)-ATP (medulla adenylyl cyclase, in the presence of 7 mM Mn2+, at 30°C, pH not specified in the publication); Oryctolagus cuniculus [Erdorf 2011]
- 0.00013 mM for 2'(3')-O-(N-methylanthraniloyl)-GTP (VC1-IIC2 in the presence of 0.1 mM forskolin); Rattus norvegicus, Canis lupus familiaris [Mou 2006]
- 0.00013 mM for 2',3'-O-(N-anthraniloyl)-ATP (isoform AC1, in 75 mM Tris/HCl, pH 7.4, at 37°C); Homo sapiens [Pinto 2011]
- 0.00014 mM for 2',3'-O-(2,4,6-trinitrophenyl)-ADP (isoform ACI, in 10 mM MnCl2, 100 mM KCl, 25 mM HEPES/NaOH, pH 7.4, at 30°C); Homo sapiens [Suryanarayana 2009]
- 0.00015 mM for 2',3'-O-(N-methylanthraniloyl)-ATP (isoform AC1, in 75 mM Tris/HCl, pH 7.4, at 37°C); Homo sapiens [Pinto 2011]
- 0.00015 mM for 2',3'-O-(N-methylanthraniloyl)-CTP (isoform AC1, in 75 mM Tris/HCl, pH 7.4, at 37°C); Homo sapiens [Pinto 2011]
- 0.00015 mM for 2',3'-O-(N-methylanthraniloyl)-CTP (isoform AC5, in 75 mM Tris/HCl, pH 7.4, at 37°C); Homo sapiens [Pinto 2011]
- 0.0002 mM for 3'-methylanthraniloyl-2'-d-ATP (in the presence of Mn2+); Bordetella pertussis [Goettle 2007]
- 0.00022 mM for 2',3'-O-(2,4,6-trinitrophenyl)-GTP (isoform ACII, in 10 mM MnCl2, 100 mM KCl, 25 mM HEPES/NaOH, pH 7.4, at 30°C); Homo sapiens [Suryanarayana 2009]
- 0.00027 mM for 2'-deoxy-3'-O-[2-(methylamino)benzoyl]guanosine 5'-triphosphate (isoform AC1, in 75 mM Tris/HCl, pH 7.4, at 37°C); Homo sapiens [Pinto 2011]
- 0.00028 mM for 2',3'-O-bis(5-acetamidoanthraniloyl)-ATP (in 75 mM HEPES/NaOH, pH 7.4, at 25°C); Bordetella pertussis [Geduhn 2011]
- 0.0003 mM for 2'-methylanthraniloyl-3'-d-ATP (in the presence of Mn2+); Bordetella pertussis [Goettle 2007]
- 0.00031 mM for 2',3'-O-(2,4,6-trinitrophenyl)-CTP (VC1-IIC2 in the presence of 0.1 mM forskolin and GTPgammaS-activated Galphas); Rattus norvegicus, Canis lupus familiaris [Mou 2006]
- 0.00032 mM for 2'-deoxy-3'-O-[2-(methylamino)benzoyl]adenosine 5'-triphosphate (isoform AC1, in 75 mM Tris/HCl, pH 7.4, at 37°C); Homo sapiens [Pinto 2011]
- 0.00033 mM for 2',3'-O-(N-methylanthraniloyl)-ATP (isoform AC2, in 75 mM Tris/HCl, pH 7.4, at 37°C); Homo sapiens [Pinto 2011]
- 0.00033 mM for 3'-O-(5-bromoanthraniloyl)-ATP (in 75 mM HEPES/NaOH, pH 7.4, at 25°C); Bordetella pertussis [Geduhn 2011]
- 0.00034 mM for 2',3'-O-(N-methylanthraniloyl)-UDP (isoform AC5, in 75 mM Tris/HCl, pH 7.4, at 37°C); Homo sapiens [Pinto 2011]
- 0.00035 mM for 3'-O-(5-chloroanthraniloyl)-ATP (in 75 mM HEPES/NaOH, pH 7.4, at 25°C); Bordetella pertussis [Geduhn 2011]
- 0.00036 mM for 2',3'-O-bis(5-methylanthraniloyl)-ATP (in 75 mM HEPES/NaOH, pH 7.4, at 25°C); Bordetella pertussis [Geduhn 2011]
- 0.00036 mM for 2'-deoxy-3'-O-[2-(methylamino)benzoyl]adenosine 5'-triphosphate (isoform AC5, in 75 mM Tris/HCl, pH 7.4, at 37°C); Homo sapiens [Pinto 2011]
- 0.00037 mM for 2',3'-O-(2,4,6-trinitrophenyl)-ADP (isoform ACV, in 10 mM MnCl2, 100 mM KCl, 25 mM HEPES/NaOH, pH 7.4, at 30°C); Homo sapiens [Suryanarayana 2009]
- 0.00037 mM for 2',3'-O-(N-methylanthraniloyl)-GTPgammaS (isoform AC2, in 75 mM Tris/HCl, pH 7.4, at 37°C); Homo sapiens [Pinto 2011]
- 0.00039 mM for 2',3'-O-(N-methylanthraniloyl)-UDP (isoform AC1, in 75 mM Tris/HCl, pH 7.4, at 37°C); Homo sapiens [Pinto 2011]
- 0.00041 mM for 2',3'-O-(2,4,6-trinitrophenyl)-GDP (isoform ACI, in 10 mM MnCl2, 100 mM KCl, 25 mM HEPES/NaOH, pH 7.4, at 30°C); Homo sapiens [Suryanarayana 2009]
- 0.00041 mM for 2'-deoxy-3'-O-[2-(methylamino)benzoyl]guanosine 5'-triphosphate (isoform AC5, in 75 mM Tris/HCl, pH 7.4, at 37°C); Homo sapiens [Pinto 2011]
- 0.00043 mM for 2',3'-O-(2,4,6-trinitrophenyl)-GTP (VC1-IIC2 in the presence of 0.1 mM forskolin); Rattus norvegicus, Canis lupus familiaris [Mou 2006]
- 0.00046 mM for 2',3'-O-(N-methylanthraniloyl)-UTP (isoform AC2, in 75 mM Tris/HCl, pH 7.4, at 37°C); Homo sapiens [Pinto 2011]
- 0.000468 mM for 2'(3')-O-(N-methylanthraniloyl)-GTPgammaS (medulla adenylyl cyclase, in the presence of 7 mM Mg2+, at 30°C, pH not specified in the publication); Oryctolagus cuniculus [Erdorf 2011]
- 0.00047 mM for 3'-deoxy-2'-O-[2-(methylamino)benzoyl]adenosine 5'-triphosphate (isoform AC1, in 75 mM Tris/HCl, pH 7.4, at 37°C); Homo sapiens [Pinto 2011]
- 0.00054 mM for 3'-deoxy-2'-O-[2-(methylamino)benzoyl]adenosine 5'-triphosphate (isoform AC2, in 75 mM Tris/HCl, pH 7.4, at 37°C); Homo sapiens [Pinto 2011]
- 0.00058 mM for 2',3'-O-(N-methylanthraniloyl)-CDP (isoform AC1, in 75 mM Tris/HCl, pH 7.4, at 37°C); Homo sapiens [Pinto 2011]
- 0.0006 mM for methylanthraniloyl-ITP (in 75 mM HEPES/NaOH, pH 7.4, at 25°C); Bordetella pertussis [Geduhn 2011]
- 0.0006 mM for methylanthraniloyl-ITP (in the presence of Mn2+); Bordetella pertussis [Goettle 2007]
- 0.00061 mM for 2',3'-O-(N-methylanthraniloyl)-GTP (isoform AC2, in 75 mM Tris/HCl, pH 7.4, at 37°C); Homo sapiens [Pinto 2011]
- 0.00064 mM for 2',3'-O-(N-anthraniloyl)-ADP (isoform AC5, in 75 mM Tris/HCl, pH 7.4, at 37°C); Homo sapiens [Pinto 2011]
- 0.00064 mM for 2',3'-O-(N-anthraniloyl)-ATP (isoform AC2, in 75 mM Tris/HCl, pH 7.4, at 37°C); Homo sapiens [Pinto 2011]
- 0.000666 mM for 2'(3')-O-(N-methylanthraniloyl)-GTPgammaS (cortical adenylyl cyclase, in the presence of 7 mM Mg2+, at 30°C, pH not specified in the publication); Oryctolagus cuniculus [Erdorf 2011]
- 0.00069 mM for 2',3'-O-(N-methylanthraniloyl)-CTP (isoform AC2, in 75 mM Tris/HCl, pH 7.4, at 37°C); Homo sapiens [Pinto 2011]
- 0.0007 mM for 2',3'-O-bis(5-propylanthraniloyl)-ATP (in 75 mM HEPES/NaOH, pH 7.4, at 25°C); Bordetella pertussis [Geduhn 2011]
- 0.0007 mM for 3'-O-(5-chloroanthraniloyl)-ITP (in 75 mM HEPES/NaOH, pH 7.4, at 25°C); Bordetella pertussis [Geduhn 2011]
- 0.000706 mM for 2'(3')-O-(N-methylanthraniloyl)-ATPgammaS (cortical adenylyl cyclase, in the presence of 7 mM Mg2+, at 30°C, pH not specified in the publication); Oryctolagus cuniculus [Erdorf 2011]
- 0.00071 mM for 3'-O-(5-acetamidoanthraniloyl)-ATP (in 75 mM HEPES/NaOH, pH 7.4, at 25°C); Bordetella pertussis [Geduhn 2011]
- 0.00074 mM for 2',3'-O-(N-methylanthraniloyl)-CDP (isoform AC1, in 75 mM Tris/HCl, pH 7.4, at 37°C); Homo sapiens [Pinto 2011]
- 0.00079 mM for 2',3'-O-(N-methylanthraniloyl)-ADP (isoform AC5, in 75 mM Tris/HCl, pH 7.4, at 37°C); Homo sapiens [Pinto 2011]
- 0.00082 mM for 3'-O-(5-propylanthraniloyl)-ATP (in 75 mM HEPES/NaOH, pH 7.4, at 25°C); Bordetella pertussis [Geduhn 2011]
- 0.00086 mM for 2',3'-O-(N-anthraniloyl)-ADP (isoform AC1, in 75 mM Tris/HCl, pH 7.4, at 37°C); Homo sapiens [Pinto 2011]
- 0.000872 mM for 2'(3')-O-(N-methylanthraniloyl)-ATPgammaS (medulla adenylyl cyclase, in the presence of 7 mM Mg2+, at 30°C, pH not specified in the publication); Oryctolagus cuniculus [Erdorf 2011]
- 0.00092 mM for 3'-O-(5-bromoanthraniloyl)-ITP (in 75 mM HEPES/NaOH, pH 7.4, at 25°C); Bordetella pertussis [Geduhn 2011]
- 0.001087 mM for 2'(3')-O-(N-methylanthraniloyl)-GTP (cortical adenylyl cyclase, in the presence of 7 mM Mg2+, at 30°C, pH not specified in the publication); Oryctolagus cuniculus [Erdorf 2011]
- 0.0011 mM for 2',3'-O-(2,4,6-trinitrophenyl)-ADP (isoform ACII, in 10 mM MnCl2, 100 mM KCl, 25 mM HEPES/NaOH, pH 7.4, at 30°C); Homo sapiens [Suryanarayana 2009]
- 0.0011 mM for 2',3'-O-(N-methylanthraniloyl)-XTP (isoform AC1, in 75 mM Tris/HCl, pH 7.4, at 37°C); Homo sapiens [Pinto 2011]
- 0.0011 mM for methylanthraniloyl-CTP (in 75 mM HEPES/NaOH, pH 7.4, at 25°C); Bordetella pertussis [Geduhn 2011]
- 0.0011 mM for methylanthraniloyl-CTP (in the presence of Mn2+); Bordetella pertussis [Goettle 2007]
- 0.0012 mM for 2',3'-O-(2,4,6-trinitrophenyl)-GDP (isoform ACV, in 10 mM MnCl2, 100 mM KCl, 25 mM HEPES/NaOH, pH 7.4, at 30°C); Homo sapiens [Suryanarayana 2009]
- 0.0012 mM for methylanthraniloyl-ATPgammaS (in the presence of Mn2+); Bordetella pertussis [Goettle 2007]
- 0.001249 mM for 2'(3')-O-(N-methylanthraniloyl)-GTP (medulla adenylyl cyclase, in the presence of 7 mM Mg2+, at 30°C, pH not specified in the publication); Oryctolagus cuniculus [Erdorf 2011]
- 0.0013 mM for 2',3'-O-(2,4,6-trinitrophenyl)-ADP (VC1-IIC2 in the presence of 0.1 mM forskolin and GTPgammaS-activated Galphas); Rattus norvegicus, Canis lupus familiaris [Mou 2006]
- 0.0013 mM for 2',3'-O-(N-methylanthraniloyl)-ADP (isoform AC1, in 75 mM Tris/HCl, pH 7.4, at 37°C); Homo sapiens [Pinto 2011]
- 0.0013 mM for 2',3'-O-(N-methylanthraniloyl)-XTP (isoform AC5, in 75 mM Tris/HCl, pH 7.4, at 37°C); Homo sapiens [Pinto 2011]
- 0.0013 mM for 2'-deoxy-3'-O-[2-(methylamino)benzoyl]guanosine 5'-triphosphate (isoform AC2, in 75 mM Tris/HCl, pH 7.4, at 37°C); Homo sapiens [Pinto 2011]
- 0.0013 mM for anthraniloyl-ATP (in the presence of Mn2+); Bordetella pertussis [Goettle 2007]
- 0.001435 mM for 2'(3')-O-(N-methylanthraniloyl)-UTP (medulla adenylyl cyclase, in the presence of 7 mM Mg2+, at 30°C, pH not specified in the publication); Oryctolagus cuniculus [Erdorf 2011]
- 0.0015 mM for 2'(3')-O-(N-methylanthraniloyl)-UTP (cortical adenylyl cyclase, in the presence of 7 mM Mg2+, at 30°C, pH not specified in the publication); Oryctolagus cuniculus [Erdorf 2011]
- 0.001628 mM for 2'(3')-O-(N-methylanthraniloyl)-ATP (cortical adenylyl cyclase, in the presence of 7 mM Mg2+, at 30°C, pH not specified in the publication); Oryctolagus cuniculus [Erdorf 2011]
- 0.0018 mM for 3'-deoxy-2'-O-[2-(methylamino)benzoyl]guanosine 5'-triphosphate (isoform AC1, in 75 mM Tris/HCl, pH 7.4, at 37°C); Homo sapiens [Pinto 2011]
- 0.0018 mM for 3'-deoxy-2'-O-[2-(methylamino)benzoyl]guanosine 5'-triphosphate (isoform AC5, in 75 mM Tris/HCl, pH 7.4, at 37°C); Homo sapiens [Pinto 2011]
- 0.0018 mM for methylanthraniloyl-ITPgammaS (in the presence of Mn2+); Bordetella pertussis [Goettle 2007]
- 0.002 mM for 2',3'-O-(2,4,6-trinitrophenyl)-ADP (VC1-IIC2 in the presence of 0.1 mM forskolin); Rattus norvegicus, Canis lupus familiaris [Mou 2006]
- 0.0021 mM for 2',3'-O-bis(5-propylanthraniloyl)-ITP (in 75 mM HEPES/NaOH, pH 7.4, at 25°C); Bordetella pertussis [Geduhn 2011]
- 0.0025 mM for 2',3'-O-bis(5-methylanthraniloyl)-CTP (in 75 mM HEPES/NaOH, pH 7.4, at 25°C); Bordetella pertussis [Geduhn 2011]
- 0.0026 mM for methylanthraniloyl-UTP (in the presence of Mn2+); Bordetella pertussis [Goettle 2007]
- 0.0027 mM for 2',3'-O-(N-methylanthraniloyl)-UDP (isoform AC2, in 75 mM Tris/HCl, pH 7.4, at 37°C); Homo sapiens [Pinto 2011]
- 0.0029 mM for 2',3'-O-(N-anthraniloyl)-ADP (isoform AC2, in 75 mM Tris/HCl, pH 7.4, at 37°C); Homo sapiens [Pinto 2011]
- 0.0029 mM for 2',3'-O-(N-methylanthraniloyl)-ADP (isoform AC2, in 75 mM Tris/HCl, pH 7.4, at 37°C); Homo sapiens [Pinto 2011]
- 0.003 mM for 2',3'-O-(N-methylanthraniloyl)-XTP (isoform AC2, in 75 mM Tris/HCl, pH 7.4, at 37°C); Homo sapiens [Pinto 2011]
- 0.003 mM for 2',3'-O-bis(5-methylanthraniloyl)-ITP (in 75 mM HEPES/NaOH, pH 7.4, at 25°C); Bordetella pertussis [Geduhn 2011]
- 0.003115 mM for 2'(3')-O-(N-methylanthraniloyl)-CTP (medulla adenylyl cyclase, in the presence of 7 mM Mg2+, at 30°C, pH not specified in the publication); Oryctolagus cuniculus [Erdorf 2011]
- 0.0034 mM for 2',3'-O-(2,4,6-trinitrophenyl)-GDP (isoform ACII, in 10 mM MnCl2, 100 mM KCl, 25 mM HEPES/NaOH, pH 7.4, at 30°C); Homo sapiens [Suryanarayana 2009]
- 0.003558 mM for 2'(3')-O-(N-methylanthraniloyl)-ATP (medulla adenylyl cyclase, in the presence of 7 mM Mg2+, at 30°C, pH not specified in the publication); Oryctolagus cuniculus [Erdorf 2011]
- 0.0037 mM for 2',3'-O-(N-methylanthraniloyl)-CDP (isoform AC2, in 75 mM Tris/HCl, pH 7.4, at 37°C); Homo sapiens [Pinto 2011]
- 0.0038 mM for 3'-O-(5-propylanthraniloyl)-ITP (in 75 mM HEPES/NaOH, pH 7.4, at 25°C); Bordetella pertussis [Geduhn 2011]
- 0.004141 mM for 2'(3')-O-(N-methylanthraniloyl)-CTP (cortical adenylyl cyclase, in the presence of 7 mM Mg2+, at 30°C, pH not specified in the publication); Oryctolagus cuniculus [Erdorf 2011]
- 0.0043 mM for 2',3'-O-(N-anthraniloyl)-IMP (isoform AC1, in 75 mM Tris/HCl, pH 7.4, at 37°C); Homo sapiens [Pinto 2011]
- 0.0043 mM for methylanthraniloyl-ATP (in 75 mM HEPES/NaOH, pH 7.4, at 25°C); Bordetella pertussis [Geduhn 2011]
- 0.0043 mM for methylanthraniloyl-ATP (in the presence of Mn2+); Bordetella pertussis [Goettle 2007]
- 0.0044 mM for 2',3'-O-(N-methylanthraniloyl)-IMP (isoform AC1, in 75 mM Tris/HCl, pH 7.4, at 37°C); Homo sapiens [Pinto 2011]
- 0.0048 mM for 2',3'-O-(2,4,6-trinitrophenyl)-AMP (isoform ACI, in 10 mM MnCl2, 100 mM KCl, 25 mM HEPES/NaOH, pH 7.4, at 30°C); Homo sapiens [Suryanarayana 2009]
- 0.0048 mM for 2',3'-O-(2,4,6-trinitrophenyl)-AMP (isoform ACV, in 10 mM MnCl2, 100 mM KCl, 25 mM HEPES/NaOH, pH 7.4, at 30°C); Homo sapiens [Suryanarayana 2009]
- 0.0048 mM for 2'-deoxy-3'-O-[2-(methylamino)benzoyl]adenosine 5'-triphosphate (isoform AC2, in 75 mM Tris/HCl, pH 7.4, at 37°C); Homo sapiens [Pinto 2011]
- 0.0048 mM for 3'-O-(5-acetamidoanthraniloyl)-ITP (in 75 mM HEPES/NaOH, pH 7.4, at 25°C); Bordetella pertussis [Geduhn 2011]
- 0.0054 mM for methylanthraniloyl-GTPgammaS (in the presence of Mn2+); Bordetella pertussis [Goettle 2007]
- 0.0055 mM for 2',3'-bis[(2-(N-methylanthraniloyl)amino)ethyl-carbamoyl]-ATP (VC1-IIC2 in the presence of 0.1 mM forskolin); Rattus norvegicus, Canis lupus familiaris [Mou 2006]
- 0.0059 mM for methylanthraniloyl-GTP (in the presence of Mn2+); Bordetella pertussis [Goettle 2007]
- 0.0065 mM for 2',3'-O-bis(5-methylanthraniloyl)-ADP (in 75 mM HEPES/NaOH, pH 7.4, at 25°C); Bordetella pertussis [Geduhn 2011]
- 0.0065 mM for 2,4,6-trinitrophenyl-ATP (in the presence of Mn2+); Bordetella pertussis [Goettle 2007]
- 0.0066 mM for 2',3'-O-bis(5-methylanthraniloyl)-IDP (in 75 mM HEPES/NaOH, pH 7.4, at 25°C); Bordetella pertussis [Geduhn 2011]
- 0.0067 mM for 2',3'-di[(2-(N-methylanthraniloyl)amino)ethyl-carbamoyl]-ATP (VC1-IIC2 in the presence of 0.1 mM forskolin and GTPgammaS-activated Galphas); Rattus norvegicus, Canis lupus familiaris [Mou 2006]
- 0.0068 mM for 2',3'-O-(N-methylanthraniloyl)-IMP (isoform AC2, in 75 mM Tris/HCl, pH 7.4, at 37°C); Homo sapiens [Pinto 2011]
- 0.0074 mM for 2',3'-O-(2,4,6-trinitrophenyl)-AMP (isoform ACII, in 10 mM MnCl2, 100 mM KCl, 25 mM HEPES/NaOH, pH 7.4, at 30°C); Homo sapiens [Suryanarayana 2009]
- 0.0074 mM for 2',3'-O-(N-anthraniloyl)-IMP (isoform AC1, in 75 mM Tris/HCl, pH 7.4, at 37°C); Homo sapiens [Pinto 2011]
- 0.0074 mM for methylanthraniloyl-GTPgammaS (in the presence of Mg2+); Bordetella pertussis [Goettle 2007]
- 0.0075 mM for 2',3'-O-(N-anthraniloyl)-IMP (isoform AC2, in 75 mM Tris/HCl, pH 7.4, at 37°C); Homo sapiens [Pinto 2011]
- 0.0075 mM for bis-acetamido-anthraniloyl-ITP (in 75 mM HEPES/NaOH, pH 7.4, at 25°C); Bordetella pertussis [Geduhn 2011]
- 0.0081 mM for 2',3'-O-(2,4,6-trinitrophenyl)-GDP (VC1-IIC2 in the presence of 0.1 mM forskolin); Rattus norvegicus, Canis lupus familiaris [Mou 2006]
- 0.0085 mM for 2',3'-O-(N-methylanthraniloyl)-IMP (isoform AC1, in 75 mM Tris/HCl, pH 7.4, at 37°C); Homo sapiens [Pinto 2011]
- 0.0087 mM for 3'-deoxy-2'-O-[2-(methylamino)benzoyl]guanosine 5'-triphosphate (isoform AC2, in 75 mM Tris/HCl, pH 7.4, at 37°C); Homo sapiens [Pinto 2011]
- 0.0087 mM for 3'-O-(5-bromoanthraniloyl)-ADP (in 75 mM HEPES/NaOH, pH 7.4, at 25°C); Bordetella pertussis [Geduhn 2011]
- 0.0094 mM for 2',3'-O-(2,4,6-trinitrophenyl)-GDP (VC1-IIC2 in the presence of 0.1 mM forskolin and GTPgammaS-activated Galphas); Rattus norvegicus, Canis lupus familiaris [Mou 2006]
- 0.0094 mM for 8-[(4-(N-methylanthraniloyl)amino)butyl]amino-ATP (VC1-IIC2 in the presence of 0.1 mM forskolin and GTPgammaS-activated Galphas); Rattus norvegicus, Canis lupus familiaris [Mou 2006]
- 0.0094 mM for N6-[6-((N-methylanthraniloyl)amino)hexyl]-ATP (VC1-IIC2 in the presence of 0.1 mM forskolin and GTPgammaS-activated Galphas); Rattus norvegicus, Canis lupus familiaris [Mou 2006]
- 0.01 mM for 2,4,6-trinitrophenyl-CTP (in the presence of Mn2+); Bordetella pertussis [Goettle 2007]
- 0.01 mM for 8-[(4-(N-methylanthraniloyl)amino)butyl]amino-ATP (VC1-IIC2 in the presence of 0.1 mM forskolin); Rattus norvegicus, Canis lupus familiaris [Mou 2006]
- 0.011 mM for anthraniloyl-ADP (in the presence of Mn2+); Bordetella pertussis [Goettle 2007]
- 0.011 mM for methylanthraniloyl-IDP (in 75 mM HEPES/NaOH, pH 7.4, at 25°C); Bordetella pertussis [Geduhn 2011]
- 0.011 mM for methylanthraniloyl-IDP (in the presence of Mn2+); Bordetella pertussis [Goettle 2007]
- 0.011 mM for N6-[6-((N-methylanthraniloyl)amino)hexyl]-ATP (VC1-IIC2 in the presence of 0.1 mM forskolin); Rattus norvegicus, Canis lupus familiaris [Mou 2006]
- 0.012 mM for 2',3'-O-bis-anthraniloyl-IMP (in 75 mM HEPES/NaOH, pH 7.4, at 25°C); Bordetella pertussis [Geduhn 2011]
- 0.012 mM for methylanthraniloyl-ADP (in 75 mM HEPES/NaOH, pH 7.4, at 25°C); Bordetella pertussis [Geduhn 2011]
- 0.012 mM for methylanthraniloyl-ADP (in the presence of Mn2+); Bordetella pertussis [Goettle 2007]
- 0.015 mM for methylanthraniloyl-ATPgammaS (in the presence of Mg2+); Bordetella pertussis [Goettle 2007]
- 0.015 mM for uridine 5'-(gamma-thio)triphosphate (S49 cyc-, Mn2+, 100 microM forskolin); Mus musculus [Gille 2005]
- 0.016 mM for methylanthraniloyl-GTP (in the presence of Mg2+); Bordetella pertussis [Goettle 2007]
- 0.016 mM for methylanthraniloyl-ITP (in the presence of Mg2+); Bordetella pertussis [Goettle 2007]
- 0.017 mM for 2',3'-O-(2,4,6-trinitrophenyl)-AMP (VC1-IIC2 in the presence of 0.1 mM forskolin and GTPgammaS-activated Galphas); Rattus norvegicus, Canis lupus familiaris [Mou 2006]
- 0.018 mM for methylanthraniloyl-CDP (in the presence of Mn2+); Bordetella pertussis [Goettle 2007]

References:
[Asbury 1978] Asbury, R.F.; Cook, G.H.; Wolff, J. Soluble adenylate cyclase from thyroid membranes (1978), J. Biol. Chem., 253, 5286-5292.
[Tao 1974] Tao, M. Preparation and properties of adenylate cyclase from Escherichia coli (1974), Methods Enzymol., 38C, 155-160.
[Masure 1988] Masure, H.R.; Oldenburg, D.J.; Donovan, M.G.; Shattuck, R.L.; Storm, D.R. The interaction of Ca2+ with the calmodulin-sensitive adenylate cyclase from Bordetella pertussis (1988), J. Biol. Chem., 263, 6933-6940.
[Ide 1971] Ide, M. Adenyl cyclase of bacteria (1971), Arch. Biochem. Biophys., 144, 262-268.
[D'Angelo 2002] D'Angelo, M.A.; Montagna, A.E.; Sanguineti, S.; Torres, H.N.; Flawia, M.M. A Novel Calcium-stimulated Adenylyl Cyclase from Trypanosoma cruzi, Which Interacts with the Structural Flagellar Protein Paraflagellar Rod (2002), J. Biol. Chem., 277, 35025-35034.
[Gille 2005] Gille, A.; Guo, J.; Mou, T.C.; Doughty, M.B.; Lushington, G.H.; Seifert, R. Differential interactions of G-proteins and adenylyl cyclase with nucleoside 5'-triphosphates, nucleoside 5'-[g-thio]triphosphates and nucleoside 5'-[b,g-imido]triphosphates (2005), Biochem. Pharmacol., 71, 89-97.
[Jaleel 2004] Jaleel, M.; Shenoy, A.R.; Visweswariah, S.S. Tyrphostins Are Inhibitors of Guanylyl and Adenylyl Cyclases (2004), Biochemistry, 43, 8247-8255.
[Shenoy 2005] Shenoy, A.R.; Srinivas, A.; Mahalingam, M.; Visweswariah, S.S. An adenylyl cyclase pseudogene in Mycobacterium tuberculosis has a functional ortholog in Mycobacterium avium (2005), Biochimie, 87, 557-563.
[Valbonesi 2004] Valbonesi, P.; Caselli, F.; Capuzzo, A.; Fabbri, E. Modulation of adenyl cyclase activity in the gills of Tapes philippinarum (2004), J. Exp. Zool. A, 301, 952-960.
[Beazely 2006] Beazely, M.A.; Watts, V.J. Regulatory properties of adenylate cyclases type 5 and 6: A progress report (2006), Eur. J. Pharmacol., 535, 1-12.
[Nlend 2007] Nlend, M.C.; Schmid, A.; Sutto, Z.; Ransford, G.A.; Conner, G.E.; Fregien, N.; Salathe, M. Calcium-mediated, purinergic stimulation and polarized localization of calcium-sensitive adenylyl cyclase isoforms in human airway epithelia (2007), FEBS Lett., 581, 3241-3246.
[Mou 2006] Mou, T.C.; Gille, A.; Suryanarayana, S.; Richter, M.; Seifert, R.; Sprang, S.R. Broad specificity of mammalian adenylyl cyclase for interaction with 2,3-substituted purine- and pyrimidine nucleotide inhibitors (2006), Mol. Pharmacol., 70, 878-886.
[Goettle 2007] Goettle, M.; Dove, S.; Steindel, P.; Shen, Y.; Tang, W.J.; Geduhn, J.; Koenig, B.; Seifert, R. Molecular analysis of the interaction of Bordetella pertussis adenylyl cyclase with fluorescent nucleotides (2007), Mol. Pharmacol., 72, 526-535.
[Kim 2006] Kim, K.S.; Lee, K.W.; Lee, K.W.; Im, J.Y.; Yoo, J.Y.; Kim, S.W.; Lee, J.K.; Nestler, E.J.; Han, P.L. Adenylyl cyclase type 5 (AC5) is an essential mediator of morphine action (2006), Proc. Natl. Acad. Sci. USA, 103, 3908-3913.
[Gao 2008a] Gao, M.H.; Tang, T.; Guo, T.; Miyanohara, A.; Yajima, T.; Pestonjamasp, K.; Feramisco, J.R.; Hammond, H.K. Adenylyl cyclase type VI increases Akt activity and phospholamban phosphorylation in cardiac myocytes (2008), J. Biol. Chem., 283, 33527-33535.
[Tovey 2008] Tovey, S.C.; Dedos, S.G.; Taylor, E.J.; Church, J.E.; Taylor, C.W. Selective coupling of type 6 adenylyl cyclase with type 2 IP3 receptors mediates direct sensitization of IP3 receptors by cAMP (2008), J. Cell Biol., 183, 297-311.
[Clark 2008] Clark, M.J.; Linderman, J.J.; Traynor, J.R. Endogenous regulators of G protein signaling differentially modulate full and partial mu-opioid agonists at adenylyl cyclase as predicted by a collision coupling model (2008), Mol. Pharmacol., 73, 1538-1548.
[Mostany 2008] Mostany, R.; Diaz, A.; Valdizan, E.M.; Rodriguez-Munoz, M.; Garzon, J.; Hurle, M.A. Supersensitivity to mu-opioid receptor-mediated inhibition of the adenylyl cyclase pathway involves pertussis toxin-resistant Galpha protein subunits (2008), Neuropharmacology, 54, 989-997.
[Piggott 2008] Piggott, L.A.; Bauman, A.L.; Scott, J.D.; Dessauer, C.W. The A-kinase anchoring protein Yotiao binds and regulates adenylyl cyclase in brain (2008), Proc. Natl. Acad. Sci. USA, 105, 13835-13840.
[Rhim 2008] Rhim, J.H.; Jang, I.S.; Song, K.Y.; Ha, M.K.; Cho, S.C.; Yeo, E.J.; Park, S.C. Lysophosphatidic acid and adenylyl cyclase inhibitor increase proliferation of senescent human diploid fibroblasts by inhibiting adenosine monophosphate-activated protein kinase (2008), Rejuvenation Res., 11, 781-792.
[Liou 2009] Liou, J.T.; Liu, F.C.; Mao, C.C.; Hsin, S.T.; Lui, P.W. Adenylate cyclase inhibition attenuates neuropathic pain but lacks pre-emptive effects in rats (2009), Can. J. Anesth., 56, 763-769.
[Guo 2009] Guo, Y.L.; Mayer, H.; Vollmer, W.; Dittrich, D.; Sander, P.; Schultz, A.; Schultz, J.E. Polyphosphates from Mycobacterium bovis--potent inhibitors of class III adenylate cyclases (2009), FEBS J., 276, 1094-1103.
[Suryanarayana 2009] Suryanarayana, S.; Goettle, M.; Huebner, M.; Gille, A.; Mou, T.C.; Sprang, S.R.; Richter, M.; Seifert, R. Differential inhibition of various adenylyl cyclase isoforms and soluble guanylyl cyclase by 2,3-O-(2,4,6-trinitrophenyl)-substituted nucleoside 5-triphosphates (2009), J. Pharmacol. Exp. Ther., 330, 687-695.
[Werthmann 2009] Werthmann, R.C.; von Hayn, K.; Nikolaev, V.O.; Lohse, M.J.; Buenemann, M. Real-time monitoring of cAMP levels in living endothelial cells: thrombin transiently inhibits adenylyl cyclase 6 (2009), J. Physiol., 587, 4091-4104.
[Mato 2010] Mato, S.; Vidal, R.; Castro, E.; Diaz, A.; Pazos, A.; Valdizan, E.M. Long-term fluoxetine treatment modulates cannabinoid type 1 receptor-mediated inhibition of adenylyl cyclase in the rat prefrontal cortex through 5-hydroxytryptamine 1A receptor-dependent mechanisms (2010), Mol. Pharmacol., 77, 424-434.
[Tupal 2010] Tupal, S.; Faingold, C. Inhibition of adenylyl cyclase in amygdala blocks the effect of audiogenic seizure kindling in genetically epilepsy-prone rats (2010), Neuropharmacology, 59, 107-111.
[Geduhn 2011] Geduhn, J.; Dove, S.; Shen, Y.; Tang, W.J.; Koenig, B.; Seifert, R. Bis-halogen-anthraniloyl-substituted nucleoside 5-triphosphates as potent and selective inhibitors of Bordetella pertussis adenylyl cyclase toxin (2011), J. Pharmacol. Exp. Ther., 336, 104-115.
[Erdorf 2011] Erdorf, M.; Seifert, R. Pharmacological characterization of adenylyl cyclase isoforms in rabbit kidney membranes (2011), Naunyn Schmiedebergs Arch. Pharmacol., 383, 357-372.
[Pinto 2011] Pinto, C.; Lushington, G.H.; Richter, M.; Gille, A.; Geduhn, J.; Koenig, B.; Mou, T.C.; Sprang, S.R.; Seifert, R. Structure-activity relationships for the interactions of 2'- and 3'-(O)-(N-methyl)anthraniloyl-substituted purine and pyrimidine nucleotides with mammalian adenylyl cyclases (2011), Biochem. Pharmacol., 82, 358-370.